MNXR165712: site-specific DNA-methyltransferase (adenine-specific)

Reaction: a 2'-deoxyadenosine in DNA (MNXM1090467) + S-adenosyl-L-methionine (MNXM1363767) = an N(6)-methyl-2'-deoxyadenosine in DNA (MNXM1090468) + S-adenosyl-L-homocysteine (MNXM1102167)
Not balanced or not checked.
Compounds:
- a 2'-deoxyadenosine in DNA (MNXM1090467; rheaG:12418)
- S-adenosyl-L-methionine (MNXM1363767; chebi:59789), C15H23N6O5S, charge 1, SMILES C[S+](CC[C@H]([NH3+])C(=O)[O-])C[C@H]1O[C@@H](N2C=NC3=C2N=CN=C3N)[C@H](O)[C@@H]1O
- an N(6)-methyl-2'-deoxyadenosine in DNA (MNXM1090468; rheaG:12419)
- S-adenosyl-L-homocysteine (MNXM1102167; chebi:57856), C14H20N6O5S, charge 0, SMILES NC1=NC=NC2=C1N=CN2[C@@H]1O[C@H](CSCC[C@H]([NH3+])C(=O)[O-])[C@@H](O)[C@H]1O
EC numbers: 2.1.1.72 (site-specific DNA-methyltransferase (adenine-specific))

The same reaction in each source database:
- Rhea 15197: a 2'-deoxyadenosine in DNA + S-adenosyl-L-methionine = an N(6)-methyl-2'-deoxyadenosine in DNA + S-adenosyl-L-homocysteine + H(+)
